One subsystem of OptFlux repository model AraGEM, a genome-scale metabolic model of Arabidopsis thaliana: 1 reaction and 1 gene.

1. PPT2; triose phosphate/phosphate translocator, putative
   2-Phospho-D-glycerate_c [cytosol] <=> 2-Phospho-D-glycerate_p [plastid]
   Genes: PPT2

Subsystem: 2-phosphoglycerate transporter